pathway: Benzoate degradation

ModelSEED model template for microbial. Each reaction is followed by the functional roles that bring it into a model.

Parapyruvate <=> 2 Pyruvate (rxn00004; conditional)
  requires: 4-hydroxy-4-methyl-2-oxoglutarate aldolase (EC 4.1.3.17)
4-Carboxy-4-hydroxy-2-oxoadipate <=> Pyruvate + Oxaloacetate (rxn00255; conditional)
  requires: 4-hydroxy-4-methyl-2-oxoglutarate aldolase (EC 4.1.3.17)
H2O + 4-Hydroxybenzoyl-CoA <=> CoA + H+ + 4-Hydroxybenzoate (rxn00965; conditional)
NADH + O2 + H+ + 4-Hydroxybenzoate <=> H2O + NAD + Protocatechuate (rxn00960; conditional)
H+ + Protocatechuate <=> CO2 + Catechol (rxn00593; conditional)
O2 + Catechol <=> H+ + 2-Hydroxymuconic semialdehyde (rxn00587; conditional)
  requires: catechol 2,3-dioxygenase (EC 1.13.11.2)
Formate + H+ + Oxopent-4-enoate <=> H2O + 2-Hydroxymuconic semialdehyde (rxn01896; conditional)
O2 + 2,3-Dihydroxybenzoate <=> H+ + 3-Carboxy-2-hydroxymuconate semialdehyde (rxn01096; conditional)
  requires: 2,3-dihydroxybenzoate 3,4-dioxygenase (EC 1.13.11.14)
CO2 + 2-Hydroxymuconic semialdehyde <=> H+ + 3-Carboxy-2-hydroxymuconate semialdehyde (rxn01994; conditional)
H2O + NAD + 2-Hydroxymuconic semialdehyde <=> NADH + 2 H+ + 2-Hydroxymuconate (rxn01993; conditional)
  requires: aminomuconate-semialdehyde dehydrogenase (EC 1.2.1.32)
2-Hydroxymuconate => 4-Oxalocrotonate (rxn02788; conditional)
  requires: 4-oxalocrotonate tautomerase (EC 5.3.2.-)
H+ + 4-Oxalocrotonate <=> CO2 + Oxopent-4-enoate (rxn01894; conditional)
NADPH + O2 + H+ + 3-Hydroxybenzoate <=> H2O + NADP + Protocatechuate (rxn01189; conditional)
NADH + O2 + 2 H+ + Protocatechuate <=> H2O + NAD + CO2 + Hydroxyquinol (rxn01190; conditional)
O2 + Hydroxyquinol <=> 2 H+ + 3-Hydroxy-cis,cis-muconate (rxn02852; conditional)
  requires: hydroxyquinol 1,2-dioxygenase (EC 1.13.11.37)
Maleylacetate <=> 3-Hydroxy-cis,cis-muconate (rxn02746; gapfilling)
NADP + (S)-3-Hydroxybutyryl-CoA <=> NADPH + H+ + Acetoacetyl-CoA (rxn01452; conditional)
  requires: 3-hydroxybutyryl-CoA dehydrogenase (EC 1.1.1.157)
NADH + O2 + H+ + 3-Hydroxybenzoate <=> H2O + NAD + Gentisate (rxn01884; conditional)
NAD + 3-Oxoadipate <=> NADH + H+ + Maleylacetate (rxn02141; conditional)
Succinyl-CoA + 3-Oxoadipate <=> Succinate + 3-Oxoadipyl-CoA (rxn02143; conditional)
NADP + 3-Oxoadipate <=> NADPH + H+ + Maleylacetate (rxn02142; conditional)
H2O + 3-oxoadipate-enol-lactone => 3-Oxoadipate (rxn02144; conditional)
  requires: Beta-ketoadipate enol-lactone hydrolase (EC 3.1.1.24)
H+ + Glutaconyl-1-CoA <=> CO2 + Crotonyl-CoA (rxn02169; conditional)
4-Carboxymuconolactone <=> H+ + 3-Carboxy-cis,cis-muconate (rxn02369; conditional)
  requires: 3-carboxy-cis,cis-muconate cycloisomerase (EC 5.5.1.2)
4-Carboxy-2,5-dihydro-2-oxofuran-5-acetate <=> H+ + 3-Carboxy-cis,cis-muconate (rxn02370; conditional)
4-Carboxymuconolactone => CO2 + 3-oxoadipate-enol-lactone (rxn02483; conditional)
  requires: 4-carboxymuconolactone decarboxylase (EC 4.1.1.44)
NADH + O2 + H+ + Benzene <=> NAD + cis-Benzeneglycol (rxn02526; conditional)
NAD + cis-Benzeneglycol <=> NADH + H+ + Catechol (rxn00583; conditional)
O2 + Catechol => 2 H+ + cis,cis-Muconate (rxn00588; conditional)
  requires: Catechol 1,2-dioxygenase (EC 1.13.11.1) OR catechol 1,2-dioxygenase (EC 1.13.11.1)
H+ + cis,cis-Muconate <=> (S)-5-Oxo-2,5-dihydrofuran-2-acetate (rxn15641; conditional)
(S)-5-Oxo-2,5-dihydrofuran-2-acetate <=> H+ + 3-oxoadipate-enol-lactone (rxn15642; conditional)
4-Carboxy-4-hydroxy-2-oxoadipate <=> H2O + 4-Oxalomesaconate (rxn03089; conditional)
4-Oxalomesaconate <=> 4-Carboxy-2-hydroxyhexa-2,4-dienedioate (rxn07630; conditional)
Parapyruvate <=> H2O + 4-Methylene-2-oxoglutarate (rxn03442; conditional)
NADH + O2 + 2 H+ + Orthanilic acid <=> NAD + NH3 + 3-Sulfocatechol (rxn03496; conditional)
H2O + O2 + 3-Sulfocatechol <=> 2 H+ + Sulfite + 2-Hydroxymuconate (rxn07602; conditional)
  requires: catechol 2,3-dioxygenase (EC 1.13.11.2)
NAD + Pimeloyl-CoA <=> NADH + H+ + 6-Carboxyhex-2-enoyl-CoA (rxn03622; conditional)
H2O + 2-Oxocyclohexane-1-carbonyl-CoA <=> H+ + Pimeloyl-CoA (rxn03871; conditional)
NAD + 2-Hydroxycyclohexane-1-carboxyl-CoA <=> NADH + H+ + 2-Oxocyclohexane-1-carbonyl-CoA (rxn03864; gapfilling)
H2O + Cyclohexa-1,5-dienecarbonyl-CoA <=> 6-Hydroxycyclohex-1-enecarbonyl-CoA (rxn03876; conditional)
NAD + 6-Hydroxycyclohex-1-enecarbonyl-CoA <=> NADH + H+ + 6-Ketoxycyclohex-1-ene-1-carboxyl-CoA (rxn03863; gapfilling)
H2O + Cyclohex-1-ene-1-carboxyl-CoA <=> 2-Hydroxycyclohexane-1-carboxyl-CoA (rxn03879; conditional)
Cyclohex-1-ene-1-carboxyl-CoA => 2 H+ + Cyclohexa-1,5-dienecarbonyl-CoA (rxn16112; gapfilling)
H2O + 6-Carboxyhex-2-enoyl-CoA <=> 3-Hydroxypimelyl-CoA (rxn03880; conditional)
NAD + 3-Hydroxypimelyl-CoA <=> NADH + H+ + 3-Ketopimelyl-CoA (rxn03617; conditional)
  requires: 3-hydroxypimeloyl-CoA dehydrogenase (EC 1.1.1.259)
CoA + 3-Ketopimelyl-CoA <=> Acetyl-CoA + Glutaryl-CoA (rxn03866; conditional)
Cyclohexa-1,5-dienecarbonyl-CoA <=> Cyclohex-2,5-diene-1-carboxyl-CoA (rxn03888; gapfilling)
Cyclohexa-1,5-dienecarbonyl-CoA <=> Cyclohex-1,4-diene-1-carboxyl-CoA (rxn03889; gapfilling)
ATP + CoA + Hexahydrobenzoic acid <=> PPi + AMP + Cyclohexane-1-carboxyl-CoA (rxn03896; conditional)
NADH + O2 + H+ + Benzoate => NAD + cis-1,2-dihydroxybenzoate (rxn03897; conditional)
  requires: Benzoate 1,2-dioxygenase beta subunit (EC 1.14.12.10) OR Benzoate 1,2-dioxygenase alpha subunit (EC 1.14.12.10)
NAD + cis-1,2-dihydroxybenzoate => NADH + CO2 + Catechol (rxn00584; conditional)
  requires: 1,2-dihydroxycyclohexa-3,5-diene-1-carboxylate dehydrogenase (EC 1.3.1.25)
NADPH + O2 + H+ + Benzoate => NADP + cis-1,2-dihydroxybenzoate (rxn03898; conditional)
  requires: Benzoate 1,2-dioxygenase beta subunit (EC 1.14.12.10) OR Benzoate 1,2-dioxygenase alpha subunit (EC 1.14.12.10)
H2O + 4-Carboxy-2-hydroxymuconate semialdehyde <=> Formate + H+ + 4-Methylene-2-oxoglutarate (rxn11610; conditional)
NADH + O2 + 2 H+ + 4-Hydroxybenzoate <=> H2O + NAD + CO2 + Quinol (rxn00961; conditional)
NADPH + O2 + H+ + 4-Hydroxybenzoate <=> H2O + NADP + Protocatechuate (rxn00962; conditional)
NADPH + O2 + 2 H+ + Protocatechuate <=> H2O + NADP + CO2 + Hydroxyquinol (rxn01191; conditional)
NADPH + O2 + 2 H+ + 4-Hydroxybenzoate <=> H2O + NADP + CO2 + Quinol (rxn00963; conditional)
O2 + Protocatechuate => 2 H+ + 3-Carboxy-cis,cis-muconate (rxn01192; conditional)
  requires: Protocatechuate 3,4-dioxygenase alpha chain (EC 1.13.11.3) OR Protocatechuate 3,4-dioxygenase beta chain (EC 1.13.11.3) OR protocatechuate 3,4-dioxygenase (EC 1.13.11.3)
H2O + H+ + 4-Oxalocrotonate <=> CO2 + 4-Hydroxy-2-oxovalerate (rxn02948; conditional)
2 H2O + 6-Ketoxycyclohex-1-ene-1-carboxyl-CoA <=> H+ + 3-Hydroxypimelyl-CoA (rxn03873; conditional)
4-Oxalomesaconate <=> 4-Carboxy-2-hydroxy-cis,cis-muconate (rxn16552; gapfilling)